# SFXN1
Organism: Homo sapiens
Identifier: Q9H9B4
Protein name: Sideroflexin-1

Regulation collected from pathway and interaction resources:
- FOXP3 (Forkhead box protein P3) regulates transcription of SFXN1 [HTRIdb; PMID 20554955]

Intercellular roles and location: intracellular, receptor, transmembrane